MNXR206855: reaction in the MetaNetX namespace

Reaction: cobalt-precorrin 2 = 6 H(+) + sirohydrochlorin + Co(2+)
Mass and charge balanced.
Compounds:
- cobalt-precorrin 2 (MNXM1582174; vmhM:copre2), C42H44CoN4O16, charge 0, SMILES C[C@@]1(CC(=O)O)/C2=C/C3=N/C(=C\C4=C(CC(=O)O)C(CCC(=O)O)=C(/C=C5[N-]C(=C\C(=N2)[C@H]1CCC(=O)O)/C(CC(=O)O)=C\5CCC(=O)[O-])N4)[C@@](C)(CC(=O)O)[C@@H]3CCC(=O)O.[Co+2]
- H(+) (MNXM1; mnx:PROTON), H, charge 1, SMILES [H+]
- sirohydrochlorin (MNXM740871; chebi:58351), C42H38N4O16, charge -8, SMILES C[C@@]1(CC(=O)[O-])/C2=C/C3=C(CC(=O)[O-])C(CCC(=O)[O-])=C(/C=C4\N=C(/C=C5\N/C(=C\C(=N2)[C@H]1CCC(=O)[O-])[C@@](C)(CC(=O)[O-])[C@@H]5CCC(=O)[O-])C(CC(=O)[O-])=C4CCC(=O)[O-])N3
- Co(2+) (MNXM90960; chebi:48828), Co, charge 2, SMILES [Co+2]

The same reaction in each source database:
- VMH SHCHCC2: Co2+ + sirohydrochlorin => h + cobalt-precorrin 2
